# hsa-miR-873-3p

Organism: Homo sapiens
Source: DIANA-TarBase

Experimentally supported targets (38):
ADNP2, ARFGEF3, CCAR1, CDC42EP3, DNAJC3, ETV1, FAM32A, FOSB, GNA13, HDAC8, HIRA, KCNJ6, KIF21A, M6PR, MAP3K13, MMP24, MPZL1, NUFIP2, PDS5A, PITPNC1, PLEKHA7, POGZ, PPP1R18, PPT1, PRSS1,
RNF213, RPS2, SLC16A13, SLC1A5, STRIP2, TACC1, TMEM86A, TTC21B, UBAP2L, WDFY3, WDR44, ZDHHC21, ZNF281
